PI3P (phosphatidylinositol 3-phosphate)
Signalling relations curated in SPIKE. Organism: Homo sapiens.

- Upstream: hVps34 Complex I activates (+) PI3P by phosphorylation. PI3K phosphorylates Phosphatidyl inositol [Zhong 2009, PMID 19270693] [Matsunaga 2009, PMID 19270696] [Zeng 2006, PMID 16390869]
- Upstream: hVps34 Complex II activates (+) PI3P by phosphorylation. PI3K phosphorylates phosphatidyl inositol to form PI(3)P [Itakura 2008, PMID 18843052] [Itakura 2009, PMID 19223761]
- Upstream: MTMR3 inhibits (-) PI3P by dephosphorylation [Taguchi-Atarashi 2010, PMID 20059746]
- Upstream: hVPs34 Complex III activates (+) PI3P by phosphorylation. PI3K phosphorylates PtdIns [Zhong 2009, PMID 19270693] [Matsunaga 2009, PMID 19270696]
- Upstream: MTMR14 inhibits (-) PI3P by dephosphorylation [Vergne 2009, PMID 19590496]
- Upstream: WDFY3 activates (+) PI3P by physical interaction [Filimonenko 2010, PMID 20417604]
- Upstream: PIK3C3 activates (+) PI3P by phosphorylation. phosphorylates Phosphatidyl inositol to generate PI(3)P [Zeng 2006, PMID 16390869]
- Downstream: PI3P activates (+) Autophagosome by physical interaction [Petiot 2000, PMID 10625637]
- Interacts with: Omegasome [PMID 18725538]; FYCO1 [PMID 20100911]; ZFYVE1 [PMID 11256955, 11739631, 18725538]; WIPI2 [PMID 20505359]; WIPI1 [PMID 17618624]